Curated chemical-gene interactions, Comparative Toxicogenomics Database
Organism: Mus musculus

Interactions in context:
- FECH protein affects the abundance of the compound (PMID 29906468)

Effects on cell and tissue processes:
- [1-Naphthylisothiocyanate results in increased phospholipid metabolic process] which results in increased abundance of the compound, in Serum (PMID 29737914)
- AHR protein affects the reaction [[1-Naphthylisothiocyanate results in increased phospholipid metabolic process] which results in increased abundance of the compound], in Serum (PMID 29737914)

Compound: 1-palmitoyl-2-linoleoylphosphatidylcholine (MeSH C055402)
